SLC7A6: innate immunity interactions
Curated in InnateDB. Organism: Homo sapiens.

- SLC7A6 interacts with ITGB1 (physical association). coimmunoprecipitation, epithelial cell, colorectal adenocarcinoma cell line, PMID 11507094
- SLC7A6 interacts with SLC3A2 (physical association). coimmunoprecipitation, epithelial cell, colorectal adenocarcinoma cell line, PMID 11507094